Fndc5 (MGI:MGI:1917614)
GO-CAM causal activity model. Organism: Mus musculus.

Annotated activities:
- Fndc5 has protein binding; input Pts [physical interaction: PMID 11591653]